Aphidicolin (cpd03628) in ModelSEED biochemistry

formula C20H34O4, charge 0, mass 338.0; SMILES C[C@@]1(CO)[C@H](O)CC[C@@]2(C)[C@H]1CC[C@H]1C[C@@H]3CC12CC[C@]3(O)CO; InChIKey NOFOAYPPHIUXJR-HTXJQEOSSA-N

KEGG C06088; MetaCyc CPD-11426

Formed in:
- Aphidicolan-16beta-ol => Aphidicolin (rxn04189)
- Aphidicol-16-ene => Aphidicolin (rxn04190)